abcc
Organism: Homo sapiens
Source: Surfaceome, functional category of intercellular communication
Parent category: transporter

Members (9):
ABCC1, ABCC10, ABCC11, ABCC12, ABCC2, ABCC3, ABCC4, ABCC5, ABCC9